Curated chemical-gene interactions, Comparative Toxicogenomics Database
Organism: Danio rerio

Interactions in context:
- the compound inhibits the reaction [[6-fluorotestosterone co-treated with Norgestrel] binds to and results in increased activity of AR protein] (PMID 33049310)
- the compound binds to and results in increased activity of ESR2A protein (PMID 33049310)
- the compound binds to and results in increased activity of ESR2B protein (PMID 33049310)

Compound: phenothiazine (MeSH C031637)
